Exploration of the Danggui Buxue Decoction Mechanism Regulating the Balance of ESR and AR in the TP53-AKT Signaling Pathway in the Prevention and Treatment of POF
Exploration of the Danggui Buxue Decoction Mechanism Regulating the Balance of ESR and AR in the TP53-AKT Signaling Pathway in the Prevention and Treatment of POF. Huaiquan Liu, et al. Evid Based Complement Alternat Med. 2021;2021:4862164. PMC8739177, F4

The PPI network of DBD-intermediating POF targets. (a) The PPI network of 36 targets of DBD intervening POF targets. The size and depth of the node color represent the scale of the degree value. (b) The PPI network of five core targets.

Candidate Homo sapiens genes, from OCR of the figure and alias matching: MMP9, CYP19A1, PDGFRB, ERBB2, KDR, AR, ACACA, ESR1, AHR, IGFBP3, TP53, CYP3A4, MMP2, IL6, ESR2, TNF, SHBG, CYP1A1, SERPINE1
